Organism: Nakamurella multipartita (strain ATCC 700099 / DSM 44233 / CIP 104796 / JCM 9543 / NBRC 105858 / Y-104) (Microsphaera multipartita)

Member: Pup--protein ligase, gene pafA (Namu_2960), UniProt C8XAP5, EC 6.3.1.19
  ATP + [prokaryotic ubiquitin-like protein]-L-glutamate + [protein]-L-lysine = ADP + phosphate + N(6)-([prokaryotic ubiquitin-like protein]-gamma-L-glutamyl)-[protein]-L-lysine.
  Evidence for the pathway: by sequence model

Pathway: protein pupylation (protein modification) in Nakamurella multipartita (strain ATCC 700099 / DSM 44233 / CIP 104796 / JCM 9543 / NBRC 105858 / Y-104) (Microsphaera multipartita).
